Pathway figure: High Precision Assembly Line Synthesis for Molecules with Tailored Shapes
Paper: High Precision Assembly Line Synthesis for Molecules with Tailored Shapes. Matthew Burns, et al. Nature. 2014 Sep 11;513(7517):183-188. PMC4167605, F2

Caption: a Method for the generation of Hoppe’s lithiated carbamate. b Method for the generation of α-lithiated hindered benzoate 6 with high e.r. from stannane 5. c Optimised protocol for iterative homologation of boronic esters. pin = pinacol. Carbenoid 2 was not suitable for iterative homologations whereas carbenoid 6 was suitable and the protocol for its successful use is shown in pane c. d Racemisation pathway for lithiated benzoate (S)-6 when an excess of stannane (R)-5 is present from the previous homologation. This example shows the ratio of products obtained from a mixture of lithiated benzoate (S)-6 (95%, 99.9:0.1 e.r.) and stannane (R)-5 (5%, 99.9:0.1 e.r.) which leads to lithiated benzoate and stannane of lower e.r. (~95:5 e.r.).
